MNXR205281: reaction in the MetaNetX namespace

Reaction: Prostaglandin PGE2 glyceryl ester (MNXM1560358) + NADP(+) (MNXM5) = 15-Oxo-Prostaglandin E2-Glyceryl Ester (MNXM1560402) + H(+) (MNXM1) + NADPH (MNXM738702)
Mass and charge balanced.
Compounds:
- Prostaglandin PGE2 glyceryl ester (MNXM1560358; vmhM:CE4980), C23H38O7, charge 0, SMILES CCCCC[C@H](O)/C=C/[C@H]1[C@H](C/C=C/CCCC(=O)OC(CO)CO)C(=O)C[C@@H]1O
- NADP(+) (MNXM5; chebi:58349), C21H25N7O17P3, charge -3, SMILES NC(=O)C1=CC=C[N+]([C@@H]2O[C@H](COP(=O)([O-])OP(=O)([O-])OC[C@H]3O[C@@H](N4C=NC5=C4N=CN=C5N)[C@H](OP(=O)([O-])[O-])[C@@H]3O)[C@@H](O)[C@H]2O)=C1
- 15-Oxo-Prostaglandin E2-Glyceryl Ester (MNXM1560402; vmhM:CE5708), C23H36O7, charge 0, SMILES CCCCCC(=O)/C=C/[C@H]1[C@H](O)CC(=O)[C@@H]1C/C=C/CCCC(=O)OCC(O)CO
- H(+) (MNXM1; mnx:PROTON), H, charge 1, SMILES [H+]
- NADPH (MNXM738702; chebi:57783), C21H26N7O17P3, charge -4, SMILES NC(=O)C1=CN([C@@H]2O[C@H](COP(=O)([O-])OP(=O)([O-])OC[C@H]3O[C@@H](N4C=NC5=C4N=CN=C5N)[C@H](OP(=O)([O-])[O-])[C@@H]3O)[C@@H](O)[C@H]2O)C=CC1

The same reaction in each source database:
- VMH HMR_1344: h + Nicotinamide adenine dinucleotide phosphate - reduced + 15-Oxo-Prostaglandin E2-Glyceryl Ester => Nicotinamide adenine dinucleotide phosphate + Prostaglandin PGE2 glyceryl ester
